Pathway figure: The pathway network of the metabolome and transcriptome
Paper: Metabolomic Dynamic Analysis of Hypoxia in MDA-MB-231 and the Comparison with Inferred Metabolites from Transcriptomics Data. I-Lin Tsai, et al. Cancers (Basel). 2013 Jun;5(2):491-510. PMC3730319, F5

Caption: The pathway network of the metabolome and transcriptome. Metabolomics pathways inferred under hypoxia treatment were identified from our study. Transcriptomics pathways inferred under hypoxia treatment were obtained from the published study.Pathways on the right side of this figure including glycolysis/gluconeogenesis and pyruvate metabolism are the major changes in the metabolomic responses, and pathways on the left side including glycolysis/gluconeogenesis and pyruvate metabolism are the transcriptomic responses. Consistent pathways are “glycolysis/gluneogenesis”, “pyruvate metabolism”, “purine metabolism” and “arginine and proline metabolism”.Each rectangle represents one metabolism with the simplified pathway route. Pathways are placed according to the KEGG global metabolism map and connected according to the shared metabolites or enzymes. Mapped enzymes or metabolites are highlighted with red color. The widths of the edges represent the number of shared metabolites or enzymes between each two pathways pair. TCA and urea cycle are also placed on the map as two circles.
